Pafah1b3 (MGI:MGI:108414)
GO-CAM causal activity model. Organism: Mus musculus.

Annotated activities:
- Pafah1b3 acts causally upstream of or within spermatogenesis [genetic interaction: PMID 12551946]
Other statements:
- Pafah1b3 (located in cytoplasm) [direct assay: PMID 12551946]